Level of organisation: Cellular
Component: process fatty acid beta-oxidation (GO:0006635), object fatty acid (CHEBI:35366), action decreased
Upstream events: Decreased, 3-hydroxyacyl-CoA dehydrogenase type-2 activity; Down Regulation, CPT1A; Estrogen receptor alpha inactivation; Dysregulation of transcriptional expression within PPAR signaling network; Increase, Protein oxidation
Downstream events: Accumulation, Fatty acid; Increase, Mitochondrial dysfunction; Disrupted Lipid Storage; Decrease, Adenosine triphosphate pool
Taxa (evidence): Homo sapiens (high)

Name: Decrease, Fatty acid beta-oxidation
Key event 179, AOP-Wiki

Part of:
- Peroxisomal Fatty Acid Beta-Oxidation Inhibition Leading to Steatosis (AOP 36, as key event)
- NR1I2 (Pregnane X Receptor, PXR)  activation leading to hepatic steatosis (AOP 60, as key event)
- ERa inactivation alters mitochondrial functions and insulin signalling in skeletal muscle and leads to insulin resistance and metabolic syndrome (AOP 497, as key event)
- Xenobiotic binding to peroxisome proliferator-activated receptors (PPARs) causes dysregulation of lipid metabolism leading to liver steatosis (AOP 529, as key event)
- Excessive reactive oxygen species leading to growth inhibition via fatty acid oxidation and cell injury/death (AOP 599, as key event)
- Excessive reactive oxygen species leading to growth inhibition via fatty acid oxidation and reduced cell growth (AOP 600, as key event)
- Excessive reactive oxygen species leading to growth inhibition via fatty acid oxidation and reduced cell proliferation (AOP 601, as key event)

How it works:
Fatty acid oxidation in liver tissue is controlled by PPARalpha signaling networks (Evans et al 2004). The PPARalpha signaling network controls expression of the genes within metabolic pathways that catalyze fatty acid oxidation reactions (Desvergne and Wahli 1999).

How it is measured or detected:
A variety of approaches establishing the effects of PPARalpha signaling on fatty acid oxidation are reviewed in Evans et al (2004).

Taxonomic applicability:
See review for Human PPARalpha signaling in (Evans et al 2004).

References:
Desvergne B, Wahli W (1999) Peroxisome proliferator-activated receptors: nuclear control of metabolism. Endocrine Reviews 20(5): 649-688.
Evans RM, Barish GD, Wang YX: PPARs and the complex journey to obesity. Nat Med 2004, 10(4):355-361.